MNXR131656: S-methyl-5'-thioadenosine phosphorylase

Reaction: 2-fluoroadenine (MNXM1101303) + 5-(methylsulfanyl)-alpha-D-ribose 1-phosphate (MNXM1363840) = 5'-Deoxy-5'-(methylthio)-2-fluoroadenosine (MNXM166492) + phosphate (MNXM9)
Not balanced or not checked.
Compounds:
- 2-fluoroadenine (MNXM1101303; chebi:72457), C5H4FN5, charge 0, SMILES NC1=NC(F)=NC2=C1NC=N2
- 5-(methylsulfanyl)-alpha-D-ribose 1-phosphate (MNXM1363840; chebi:58533), C6H11O7PS, charge -2, SMILES CSC[C@H]1O[C@H](OP(=O)([O-])[O-])[C@H](O)[C@@H]1O
- 5'-Deoxy-5'-(methylthio)-2-fluoroadenosine (MNXM166492; sabiorkM:28233)
- phosphate (MNXM9; chebi:43474), HO4P, charge -2, SMILES [H]OP(=O)([O-])[O-]
EC numbers: 2.4.2.28 (S-methyl-5'-thioadenosine phosphorylase)

The same reaction in each source database:
- SABIO-RK 12988: 5-Methylthio-D-ribose 1-phosphate + 2-Fluoroadenine = Phosphate + 5'-Deoxy-5'-(methylthio)-2-fluoroadenosine
